Candidate Homo sapiens genes, from OCR of the figure and alias matching: ATR, ATM, SMAD4, SKP2, CDC25A, CDK2, CD2, CCNB2

Caption: Upregulation of cyclins and CDKs in melanoma cells. Part of KEGG cell cycle pathway is shown on top with a focus on cyclins and CDKs and their associated PET counts. Two solid squares are added to each active 'gene box' (green) for accessing PET data related to gene isoforms: the left square links to the Melan-a2 melanocyte library (SMN001_36623nr2), while the right square links to the B16F1 melanoma library (SMT001_32267nr2). The degree of PET-to-gene isoform matching is indicated by different colors: blue, no match at all; yellow, partially matched; and red, all isoforms matched (by PETs). Boxes in the lower portion show PET counts for the gene isoforms of each pair of cyclin (top) and CDK (bottom). PET counts have been normalized to cpm (counts per million).
Paper: Pathway aberrations of murine melanoma cells observed in Paired-End diTag transcriptomes. Kuo Ping Chiu, et al. BMC Cancer. 2007;7:109-109. PMC1929113, Figure 6
Pathway figure: Upregulation of cyclins and CDKs in melanoma cells
